Pathway figure: The Telomere Checkpoint model
Paper: MEC3, MEC1, and DDC2 Are Essential Components of a Telomere Checkpoint Pathway Required for Cell Cycle Arrest during Senescence in Saccharomyces cerevisiae. Shinichiro Enomoto, et al. Mol Biol Cell. 2002 Aug;13(8):2626-2638. PMC117930, Figure 6
Possible Homo sapiens genes, matched automatically to the figure's text: RAD9A, ATR, ATM, CHEK2

Caption: The Telomere Checkpoint model. A defect in the telomere, such as a critically short telomere, triggers the checkpoint pathway (thick black arrows), which requires the activity of Mec3p, Mec1p, and Ddc2p. This leads to cell cycle arrest followed by activation and/or recruitment of telomerase to the short telomeres. The DNA damage pathway (thin black arrows) signals to Mec3p, Mec1p, and Ddc2p and a parallel pathway involving Tel1p is activated. The two DNA damage pathways converge at Rad9p and Rad53p. Activation of the DNA damage checkpoint leads to cell cycle arrest and activation of DNA repair activities but does not activate telomerase.
